Regulon: hypR regulon
Organism: Bacillus subtilis 168
Source: SubtiWiki
MarR/DUF24 family transcription regulator HypR
Regulator gene: transcriptional regulator (Cys-activated by oxidative stress)
Locus: BSU_40540

Activated targets (2):
- hypR (BSU_40540), MarR/DUF24 family transcription regulator HypR
- hypO (BSU_07830), NADPH-flavin nitroreductase
